Caption: Possible roles of histidine-containing phosphocarrier protein (HPr)-G54D in mitigating metabolite intoxication in the ∆cpgA mutant. The ∆cpgA mutant strain is sensitive to growth inhibition by glucose and gluconate. Both glucose and gluconate are catabolized, at least in part, through the PPP. Glucose imported by the phosphotransferase system protein PtsG enters as glucose-6-phosphate (G-6-P), which is partitioned into glycolysis by Pgi or into the oxidative phase of the PPP (oxPPP) by glucose-6-phosphate dehydrogenase (Zwf). The toxic metabolite 4PE is produced by a promiscuous reaction of GapA with E4P, an intermediate in the non-oxidative phase of the pentose phosphate pathway (non-oxPPP). Accumulation of 4PE is normally prevented by the action of CpgA. In a ∆cpgA mutant, 4PE accumulates and inhibits 6-phosphogluconate dehydrogenase (GndA) (step i). Accumulation of 6-PG competitively inhibits Pgi, leading to metabolic gridlock (step ii). The ptsH-G54D allele suppresses metabolic intoxication in media containing glucose and gluconate. We here test three possible mechanisms for this effect (green boxes): (1) reduction of glucose import, (2) inhibition of GapA-dependent production of 4PE (possibly by increasing enzyme fidelity), or (3) increased carbon catabolite repression of gluconate import and catabolism
Paper: A ptsH mutation suppresses growth defects and antibiotic sensitivity in a cpgA mutant defective in metabolite proofreading. Ankita J. Sachla, et al. J Bacteriol. 2025 Sep;207(9). PMC12445079, F1
Pathway figure: Possible roles of histidine-containing phosphocarrier protein (HPr)-G54D in mitigating metabolite intoxication in the ∆cpgA mutant
